nrarpb (ZFIN:ZDB-GENE-030515-7)
Organism: Danio rerio
Type: Gene Ontology causal activity model

Annotated activities:
- nrarpb acts causally upstream of or within sprouting angiogenesis [PMID 19154719]
- nrarpb acts causally upstream of or within blood vessel endothelial cell proliferation involved in sprouting angiogenesis [PMID 19154719]